MNXR159782: N-Methyl tyramine methyl transferase(apicoplast)

Reaction: Hordenine (MNXM1093194) + S-adenosyl-L-homocysteine (MNXM1102167) = N-Methyltyramine (MNXM1093432) + S-adenosyl-L-methionine (MNXM1363767)
Not balanced or not checked.
Compounds:
- Hordenine (MNXM1093194; biggM:horden)
- S-adenosyl-L-homocysteine (MNXM1102167; chebi:57856), C14H20N6O5S, charge 0, SMILES NC1=NC=NC2=C1N=CN2[C@@H]1O[C@H](CSCC[C@H]([NH3+])C(=O)[O-])[C@@H](O)[C@H]1O
- N-Methyltyramine (MNXM1093432; biggM:nmettyam)
- S-adenosyl-L-methionine (MNXM1363767; chebi:59789), C15H23N6O5S, charge 1, SMILES C[S+](CC[C@H]([NH3+])C(=O)[O-])C[C@H]1O[C@@H](N2C=NC3=C2N=CN=C3N)[C@H](O)[C@@H]1O

The same reaction in each source database:
- BiGG NMETMTc (N-Methyl tyramine methyl transferase(apicoplast)): S-Adenosyl-L-homocysteine + H+ + Hordenine = S-Adenosyl-L-methionine + N-Methyltyramine
